Quorum Sensing (PW000836)

Organism: Escherichia coli K-12 MG1655
Source: ECMDB

Proteins:
5'-methylthioadenosine/S-adenosylhomocysteine nucleosidase (mtnN, b0159, P0AF12); AI-2 transport protein TqsA (tqsA, b1601, P0AFS5); Autoinducer 2 import ATP-binding protein LsrA (lsrA, b1513, P77257); Autoinducer 2 import system permease protein lsrC (lsrC, ECDH10B_1645, B1XEA2); Autoinducer 2 import system permease protein lsrD (lsrD, b1515, P0AFS1); Autoinducer 2 kinase LsrK (lsrK, b1511, P77432); Autoinducer 2-binding protein LsrB (lsrB, b1516, P76142); Autoinducer 2-degrading protein LsrG (lsrG, b1518, P64461); S-ribosylhomocysteine lyase (luxS, b2687, P45578); Transcriptional regulator LsrR (lsrR, b1512, P76141); Uncharacterized aldolase LsrF (lsrF, b1517, P76143)

Metabolites:
S-ribosyl-L-homocysteine; (2R,4S)-2-Methyl-2,3,3,4-tetrahydroxytetrahydrofuran; (2R,4S)-2-Methyl-2,4-dihydroxydihydrofuran-3-one; (4S)-4-hydroxy-2,3-pentanedione 5-phosphate; 3-hydroxy-2,4-pentanedione 5-phosphate; 4,5-Dihydroxy-2,3-pentanedione; ADP; Acetyl-CoA; Adenine; Adenosine triphosphate; Betaine; Coenzyme A; Dihydroxyacetone phosphate; Homocysteine; Hydrogen ion; N,N-Dimethylglycine; Phosphoribosyl-ATP; Pyrophosphate; S-Adenosylhomocysteine; Water; autoinducer 2

Reactions of these enzymes among the pathway's metabolites:
1. S-Adenosylhomocysteine + Water => Adenine; enzyme: 5'-methylthioadenosine/S-adenosylhomocysteine nucleosidase (mtnN)
2. S-Adenosylhomocysteine + Water => Adenine + S-ribosyl-L-homocysteine; enzyme: 5'-methylthioadenosine/S-adenosylhomocysteine nucleosidase (mtnN)
3. S-ribosyl-L-homocysteine => Homocysteine + autoinducer 2; enzyme: S-ribosylhomocysteine lyase (luxS)
4. (2R,4S)-2-methyl-2,3,3,4-tetrahydroxytetrahydrofuran + Phosphoribosyl-ATP + Water + (2R,4S)-2-Methyl-2,3,3,4-tetrahydroxytetrahydrofuran => (2R,4S)-2-methyl-2,3,3,4-tetrahydroxytetrahydrofuran + Adenosine diphosphate + Hydrogen ion + Pyrophosphate + ADP; enzyme: Autoinducer 2 import ATP-binding protein LsrA (lsrA), Autoinducer 2 import system permease protein lsrC (lsrC), Autoinducer 2 import system permease protein lsrD (lsrD), Autoinducer 2-binding protein LsrB (lsrB)
5. (2R,4S)-2-methyl-2,3,3,4-tetrahydroxytetrahydrofuran + Adenosine triphosphate + (2R,4S)-2-Methyl-2,3,3,4-tetrahydroxytetrahydrofuran => Adenosine diphosphate + Hydrogen ion + (4S)-4-hydroxy-2,3-pentanedione 5-phosphate + ADP; enzyme: Autoinducer 2 kinase LsrK (lsrK)
6. (4S)-4-hydroxy-2,3-pentanedione 5-phosphate => 3-hydroxy-2,4-pentanedione 5-phosphate; enzyme: Autoinducer 2-degrading protein LsrG (lsrG)
7. 3-hydroxy-2,4-pentanedione 5-phosphate + Coenzyme A => Acetyl-CoA + Dihydroxyacetone phosphate; enzyme: Uncharacterized aldolase LsrF (lsrF)
8. (2R,4S)-2-methyl-2,3,3,4-tetrahydroxytetrahydrofuran + Adenosine triphosphate => Adenosine diphosphate + Hydrogen Ion + (4S)-4-hydroxy-2,3-pentanedione 5-phosphate; enzyme: Autoinducer 2 kinase LsrK (lsrK)